# glucomannan degradation locus of Chitinophaga pinensis (PUL0443)

Experimentally studied polysaccharide utilization locus (dbCAN-PUL).
Substrate: glucomannan
Direction: degradation
Organism: Chitinophaga pinensis
Genome: NC_013132.1 , 6370913-6392100
Loci: Cpin_5109-Cpin_5117
Evidence: mass spectrometry, high performance anion exchange chromatography
PMID: 28069559
CAZyme families: CBM6|CBM6,GH16_3|CBM32,GH16_3|CBM92
Paper: Proteomic insights into mannan degradation and protein secretion by the forest floor bacterium Chitinophaga pinensis. 28069559, J Proteomics. 2017 Mar 6;156:63-74. doi: 10.1016/j.jprot.2017.01.003. Epub 2017 Jan 6.

Together with fungi, saprophytic bacteria are central to the decomposition and recycling of biomass in forest environments. The Bacteroidetes phylum is abundant in diverse habitats, and several species have been shown to be able to deconstruct a wide variety of complex carbohydrates. The genus Chitinophaga is often enriched in hotspots of plant and microbial biomass degradation. We present a proteomic assessment of the ability of Chitinophaga pinensis to grow on and degrade mannan polysaccharides, using an agarose plate-based method of protein collection to minimise contamination with exopolysaccharides and proteins from lysed cells, and to reflect the realistic setting of growth on a solid surface. We show that select Polysaccharide Utilisation Loci (PULs) are expressed in different growth conditions, and identify enzymes that may be involved in mannan degradation. By comparing proteomic and enzymatic profiles, we show evidence for the induced expression of enzymes and PULs in cells grown on mannan polysaccharides compared with cells grown on glucose. In addition, we show that the secretion of putative biomass-degrading enzymes during growth on glucose comprises a system for nutrient scavenging, which employs constitutively produced enzymes. SIGNIFICANCE OF THIS STUDY: Chitinophaga pinensis belongs to a bacterial genus which is prominent in microbial communities in agricultural and forest environments, where plant and fungal biomass is intensively degraded. Such degradation is hugely significant in the recycling of carbon in the natural environment, and the enzymes responsible are of biotechnological relevance in emerging technologies involving the deconstruction of plant cell wall material. The bacterium has a comparatively large genome, which includes many uncharacterised carbohydrate-active enzymes. We present the first proteomic assessment of the biomass-degrading machinery of this species, focusing on mannan, an abundant plant cell wall hemicellulose. Our findings include the identification of several novel enzymes, which are promising targets for future biochemical characterisation. In addition, the data indicate the expression of specific Polysaccharide Utilisation Loci, induced in the presence of different growth substrates. We also highlight how a constitutive secretion of enzymes which deconstruct microbial biomass likely forms part of a nutrient scavenging process.

Genes in order:

CPIN_RS25335, 1-1230 (-): CAZyme, GH16_3 + CBM92
CPIN_RS25340, 1512-4412 (+): transcription factor, GerE
CPIN_RS25345, 4428-5072 (+): signal transduction protein, Sigma70_r2,Sigma70_r4_2
CPIN_RS25350, 5139-6365 (+): signal transduction protein, FecR
CPIN_RS25355, 6600-9908 (+): transporter, TC 1.B.14.6.1
CPIN_RS25360, 9920-11362 (+): transporter, TC 8.A.46.1.5
CPIN_RS25365, 11437-13977 (+): zinc-dependent metalloprotease
CPIN_RS37445, 14311-17490 (+): CAZyme, GH16_3 + CBM32
CPIN_RS37015, 17790-21188 (+): CAZyme, CBM6 + CBM6